Left side:
- 5'-triphosphoadenylyl-(2'->5')-adenylyl-(2'->5')-adenosine [pppA2'p5'A2'p5'A]: CHEBI:67143; formula C30H34N15O25P5, charge -6; SMILES Nc1ncnc2c1ncn2[C@@H]1O[C@H](COP(=O)([O-])O[C@@H]2[C@H](O)[C@@H](COP(=O)([O-])O[C@@H]3[C@H](O)[C@@H](COP(=O)([O-])OP(=O)([O-])OP(=O)([O-])[O-])O[C@H]3n3cnc4c(N)ncnc43)O[C@H]2n2cnc3c(N)ncnc32)[C@@H](O)[C@H]1O
- 2 x H2O [water]: CHEBI:15377; formula H2O, charge 0; SMILES O
Right side:
- 2 x AMP [adenosine 5'-monophosphate(2−)]: CHEBI:456215; formula C10H12N5O7P, charge -2; SMILES Nc1ncnc2c1ncn2[C@@H]1O[C@H](COP(=O)([O-])[O-])[C@@H](O)[C@H]1O
- 2 x H(+) [hydron]: CHEBI:15378; formula H, charge 1; SMILES [H+]
- ATP [ATP(4−)]: CHEBI:30616; formula C10H12N5O13P3, charge -4; SMILES Nc1ncnc2c1ncn2[C@@H]1O[C@H](COP(=O)([O-])OP(=O)([O-])OP(=O)([O-])[O-])[C@@H](O)[C@H]1O
Reaction SMILES (left to right): NC1=NC=NC2=C1/N=C\N2[C@@H]1O[C@H](COP(=O)([O-])O[C@@H]2[C@H](O)[C@@H](COP(=O)([O-])O[C@@H]3[C@H](O)[C@@H](COP(=O)([O-])OP(=O)([O-])OP(=O)([O-])[O-])O[C@H]3N3/C=N\C4=C3N=CN=C4N)O[C@H]2N2/C=N\C3=C2N=CN=C3N)[C@@H](O)[C@H]1O.[H]O[H].[H]O[H]>>NC1=NC=NC2=C1N=CN2[C@@H]1O[C@H](COP(=O)([O-])[O-])[C@@H](O)[C@H]1O.NC1=NC=NC2=C1N=CN2[C@@H]1O[C@H](COP(=O)([O-])[O-])[C@@H](O)[C@H]1O.NC1=NC=NC2=C1N=CN2[C@@H]1O[C@H](COP(=O)([O-])OP(=O)([O-])OP(=O)([O-])[O-])[C@@H](O)[C@H]1O.[H+].[H+]
Status: approved, chemically balanced.

Enzymes curated in Swiss-Prot (25 proteins, 25 organisms):
- Rotavirus A (isolate RVA/Monkey/South Africa/SA11-H96/1958/G3P5B[2]) (RV-A) (Simian Agent 11 (isolate SI/South Africa/H96/58)): Protein VP3 (A2T3S5; experimental; PMID:23878220)
- Rotavirus A (isolate RVA/Equine/United Kingdom/L338/1988/G13P12[18]) (RV-A): Protein VP3 (Q6WNV7; by sequence model)
- Rotavirus A (isolate RVA/Human/Belgium/B4106/2000/G3P11[14]) (RV-A) (Rotavirus A (isolate B4106)): Protein VP3 (Q3ZK57; by sequence model)
- Rotavirus A (isolate RVA/Human/India/116E/1986/G9P8[11]) (RV-A): Protein VP3 (Q91HJ9; by sequence model)
- Rotavirus A (isolate RVA/Human/United Kingdom/A64/1987/G10P11[14]) (RV-A): Protein VP3 (B1NKR1; by sequence model)
- Rotavirus A (isolate RVA/Human/United States/WI61/1983/G9P1A[8]) (RV-A): Protein VP3 (B1NKU3; by sequence model)
- Rotavirus A (isolate RVA/Monkey/United States/TUCH/2003/G3P[24]) (RV-A): Protein VP3 (B3F2X7; by sequence model)
- Rotavirus A (strain RVA/Chicken/Ireland/Ch2/1979/G7P[X]) (RV-A) (Rotavirus A (strain Ch-2)): Protein VP3 (Q6WNV6; by sequence model)
- Rotavirus A (strain RVA/Cow/France/RF/1975/G6P6[1]) (RV-A): Protein VP3 (Q8BB04; by sequence model)
- Rotavirus A (strain RVA/Cow/United Kingdom/UK/1975/G6P7[5]) (RV-A): Protein VP3 (Q6WAT6; by sequence model)
- Rotavirus A (strain RVA/Cow/United States/NCDV-Lincoln/1969/G6P6[1]) (RV-A) (Rotavirus A (strain Nebraska calf diarrhea virus)): Protein VP3 (A7J3A0; by sequence model)
- Rotavirus A (strain RVA/Cow/United States/WC3/1981/G6P7[5]) (RV-A) (Rotavirus (strain Wistar calf 3)): Protein VP3 (B2BMF9; by sequence model)
- Rotavirus A (strain RVA/Human/Indonesia/69M/1980/G8P4[10]) (RV-A): Protein VP3 (Q6WNW3; by sequence model)
- Rotavirus A (strain RVA/Human/Japan/AU-1/1982/G3P3[9]) (RV-A): Protein VP3 (A4ZCW6; by sequence model)
- Rotavirus A (strain RVA/Human/Japan/KU/1995/G1P1A[8]) (RV-A): Protein VP3 (Q9QNB1; by sequence model)
- Rotavirus A (strain RVA/Human/Japan/S2/1980/G2P1B[4]) (RV-A): Protein VP3 (A7J392; by sequence model)
- Rotavirus A (strain RVA/Human/Japan/YO/1977/G3P1A[8]) (RV-A): Protein VP3 (A7J3A4; by sequence model)
- Rotavirus A (strain RVA/Human/Philippines/L26/1987/G12P1B[4]) (RV-A): Protein VP3 (B1NKS7; by sequence model)
- Rotavirus A (strain RVA/Human/United Kingdom/ST3/1975/G4P2A[6]) (RV-A) (Rotavirus A (strain St. Thomas 3)): Protein VP3 (B1NKT9; by sequence model)
- Rotavirus A (strain RVA/Human/United States/D/1974/G1P1A[8]) (RV-A): Protein VP3 (B1NKR5; by sequence model)
- Rotavirus A (strain RVA/Human/United States/DS-1/1976/G2P1B[4]) (RV-A) (Rotavirus A (strain DS1)): Protein VP3 (Q6WNW5; by sequence model)
- Rotavirus A (strain RVA/Human/United States/P/1974/G3P1A[8]) (RV-A): Protein VP3 (B1NKT1; by sequence model)
- Rotavirus A (strain RVA/Human/United States/Wa/1974/G1P1A[8]) (RV-A): Protein VP3 (Q6WVH5; by sequence model)
- Rotavirus A (strain RVA/Pig/United States/OSU/1977/G5P9[7]) (RV-A) (Rotavirus A (strain Ohio State University)): Protein VP3 (Q6WNV8; by sequence model)
- Rotavirus A (strain RVA/SA11-Both/G3P5B[2]) (RV-A) (Simian Agent 11 (strain Both)): Protein VP3 (P15736; by sequence model)

Literature: PMID:23878220, PMID:25758703, PMID:26757803

These participants make up RHEA:45964: 5'-triphosphoadenylyl-(2'->5')-adenylyl-(2'->5')-adenosine + 2 H2O = 2 AMP + ATP + 2 H(+)
Comment: Multistep reaction: RHEA:56328 and RHEA:56332
